Pathway: (R)-pantothenate biosynthesis
Organism: Francisella tularensis subsp. holarctica (strain LVS)

Class: Cofactor biosynthesis

Sub-pathway: (R)-pantoate from 3-methyl-2-oxobutanoate
Step 1 of 2: 3-methyl-2-oxobutanoate hydroxymethyltransferase, gene panB (FTL_0674), UniProt Q2A4C6, EC 2.1.2.11
  (6R)-5,10-methylene-5,6,7,8-tetrahydrofolate + 3-methyl-2-oxobutanoate + H2O = 2-dehydropantoate + (6S)-5,6,7,8-tetrahydrofolate [RHEA:11824]
  Cofactors: Mg(2+)
  Location: Cytoplasm
  Evidence for the pathway: by sequence model

Sub-pathway: beta-alanine from L-aspartate
Step 1 of 1: Aspartate 1-decarboxylase, gene panD (FTL_0672), UniProt Q2A4C8, EC 4.1.1.11
  L-aspartate + H(+) = beta-alanine + CO2 [RHEA:19497]
  Cofactors: pyruvate
  Location: Cytoplasm
  Function: Catalyzes the pyruvoyl-dependent decarboxylation of aspartate to produce beta-alanine.
  Evidence for the pathway: by sequence model

Sub-pathway: (R)-pantothenate from (R)-pantoate and beta-alanine
Step 1 of 1: Pantothenate synthetase, gene panC (FTL_0673), UniProt Q2A4C7, EC 6.3.2.1
  (R)-pantoate + beta-alanine + ATP = (R)-pantothenate + AMP + diphosphate + H(+) [RHEA:10912]
  Location: Cytoplasm
  Function: Catalyzes the condensation of pantoate with beta-alanine in an ATP-dependent reaction via a pantoyl-adenylate intermediate.
  Evidence for the pathway: by sequence model
